Pathway figure: Intrinsic and extrinsic apoptotic pathways
Paper: Apoptotic cell signaling in cancer progression and therapy. Jessica Plati, et al. Integr Biol (Camb). ;3(4):279-296. PMC3130501, F1
Candidate Homo sapiens genes, from OCR of the figure and alias matching: BAD, FADD, BID, BAX, XIAP

Caption: Intrinsic and extrinsic apoptotic pathways. In the intrinsic (mitochondrial) pathway, mitochondrial outer membrane permeabilization (MOMP) results in the release of cytochrome c and other apoptogenic factors from mitochondria into the cytosol and the ensuing formation of the apoptosome, which triggers activation of the apoptosis-inducing caspase cascade via activation of caspase-9. Interactions among BCL-2 family proteins play a critical role in the mediating MOMP induction and consequent apoptosis. BH3-only proteins (activator BH3-only proteins are represented here by BIM and tBID and sensitizer BH3-only proteins are represented by BAD) can relay apoptotic signals to the mitochondria through activation of BAX or BAK, the principal effectors of the intrinsic apoptotic pathway. In contrast, anti-apoptotic BCL-2 proteins (represented by BCL-2) serve to inhibit apoptosis by blocking BAX/BAK activation. In the extrinsic (death receptor) pathway, binding of death receptors such as FAS or TRAIL receptors (TRAILR1, TRAILR2) by their cognate ligands triggers the recruitment of death domain (DD)-containing adaptor proteins (represented by FADD) and procaspases with a death effector domain (DED), specifically procaspase-8 and procaspase-10. The resulting complex is known as the death inducing signaling complex (DISC). High levels of active caspase-8 generated by large amounts of procaspase-8 processing at the DISC lead to the activation of executioner caspases, including caspase-3, and the induction of apoptosis. Activation of caspase-8 can also result in the cleavage of the BH3-only protein BID to generate the activated BID fragment tBID, which serves to transmit the death signal from the extrinsic to the intrinsic signaling pathway.
